Organism: Homo sapiens

Ligands in cell-cell communication lists:
- CCL22 (C-C motif chemokine 22): listed by Baccin 2019 (via LIANA), CellCall (via LIANA), CellChatDB (via LIANA), CellChatDB v2, CellPhoneDB (via LIANA), CellPhoneDB v5, CellTalkDB, Cellinker (via LIANA), ConnectomeDB2025, EMBRACE (via LIANA), Guide to Pharmacology (via LIANA), ICELLNET (via LIANA), ICELLNET v2, Kirouac 2010 (via LIANA), LIANA consensus, LRdb, NicheNet v1, NicheNet v2, OmniPath ligrecextra, Pavlicev 2017, Qiao 2014, Ramilowski 2015, connectomeDB2020, iTALK; CCL signalling; secreted signaling; KEGG: hsa04060; Signaling by Chemokines; ligand-receptor; Chemokine: CC; secreted ligand; literature supported; stimulation; cytokine; PMID 24218476, 22633458, 10699158, 9430724, 9933589, 9743322, 29637711
- CCL17 (C-C motif chemokine 17): listed by CellCall (via LIANA), CellChatDB (via LIANA), CellChatDB v2, CellPhoneDB (via LIANA), CellPhoneDB v5, CellTalkDB, Cellinker (via LIANA), ConnectomeDB2025, Guide to Pharmacology (via LIANA), HPMR (via LIANA), ICELLNET (via LIANA), ICELLNET v2, Kirouac 2010 (via LIANA), LIANA consensus, LRdb, NicheNet v1, NicheNet v2, OmniPath ligrecextra, Pavlicev 2017, Qiao 2014, Ramilowski 2015, connectomeDB2020, iTALK; CCL signalling; secreted signaling; KEGG: hsa04060; Signaling by Chemokines; ligand-receptor; Chemokine: CC; secreted ligand; literature supported; stimulation; cytokine; PMID 24218476, 22633458, 10540332, 10699158, 9169480, 9430724, 10488147, 10498628, 9169459, 29637711
- CCL5 (C-C motif chemokine 5): listed by Baccin 2019 (via LIANA), CellCall (via LIANA), CellChatDB (via LIANA), CellChatDB v2, CellPhoneDB (via LIANA), CellPhoneDB v5, CellTalkDB, Cellinker (via LIANA), ConnectomeDB2025, EMBRACE (via LIANA), ICELLNET v2, LIANA consensus, LRdb, NicheNet v1, NicheNet v2, OmniPath ligrecextra, Pavlicev 2017, Qiao 2014, Ramilowski 2015, connectomeDB2020, iTALK; CCL signalling; secreted signaling; KEGG: hsa04060; Signaling by Chemokines; ligand-receptor; Chemokine: CC; secreted ligand; literature supported; stimulation; cytokine; PMID 24218476, 12270118, 8573157
- CCL2 (C-C motif chemokine 2): listed by Baccin 2019 (via LIANA), CellCall (via LIANA), CellTalkDB, ConnectomeDB2025, LIANA consensus, LRdb, NicheNet v1, NicheNet v2, OmniPath ligrecextra, Ramilowski 2015, connectomeDB2020, iTALK; secreted ligand; inferred from the human pair; literature supported; stimulation; cytokine; PMID 16421945, 17160712
- CCL3 (C-C motif chemokine 3): listed by CellCall (via LIANA), CellTalkDB, ConnectomeDB2025, LIANA consensus, LRdb, NicheNet v1, NicheNet v2, OmniPath ligrecextra, Qiao 2014, Ramilowski 2015, connectomeDB2020, iTALK; secreted ligand; literature supported; predicted; stimulation; cytokine; PMID 8573157
- CXCL12 (Stromal cell-derived factor 1): listed by CellCall (via LIANA), CellTalkDB, EMBRACE (via LIANA), LIANA consensus, LRdb, NicheNet v1, OmniPath ligrecextra, Qiao 2014, Ramilowski 2015, iTALK; putative; predicted; stimulation; cytokine; PMID 32196115
- CKLF (Chemokine-like factor): listed by CellTalkDB, ConnectomeDB2025, LIANA consensus, LRdb, NicheNet v2; PMID 10699158, 16137713
- ADAM11 (Disintegrin and metalloproteinase domain-containing protein 11): listed by Kirouac 2010 (via LIANA), NicheNet v2, OmniPath ligrecextra; stimulation
- CCL8 (C-C motif chemokine 8): listed by Baccin 2019 (via LIANA), NicheNet v2
- (-)-Morphine: listed by MetaLinksDB; metabolite binding; score 382
- 2-Arachidonyl Glycerol ether: listed by MetaLinksDB; metabolite binding; score 205
- AGT (Angiotensinogen): listed by NicheNet v1; predicted
- ANXA1 (Annexin A1): listed by NicheNet v1; predicted
- APLN (Apelin): listed by NicheNet v1; predicted
- APP (Amyloid-beta precursor protein): listed by NicheNet v1; predicted
- Acetaldehyde: listed by MetaLinksDB; metabolite binding; score 322
- Acetylcholine: listed by MetaLinksDB; metabolite activation; score 921
- Adenosine: listed by MetaLinksDB; metabolite binding; score 921
- Alfentanil: listed by MetaLinksDB; metabolite binding; score 273
- Amitriptyline: listed by MetaLinksDB; metabolite binding; score 286
- Amoxapine: listed by MetaLinksDB; metabolite binding; score 214
- Amphetamine: listed by MetaLinksDB; metabolite binding; score 275
- Anandamide: listed by MetaLinksDB; metabolite binding; score 211
- C3 (Complement C3): listed by NicheNet v1; predicted
- C5 (Complement C5): listed by NicheNet v1; predicted
- CCL13 (C-C motif chemokine 13): listed by EMBRACE (via LIANA)
- CCL17 (TARC / ABCD-2 / Dendrokine): listed by Kirouac 2010
- CCL19 (C-C motif chemokine 19): listed by NicheNet v1; predicted
- CCL20 (C-C motif chemokine 20): listed by NicheNet v1; predicted
- CCL21 (C-C motif chemokine 21): listed by NicheNet v1; predicted
- CCL22 (ABCD-1 / MDC): listed by Kirouac 2010
- CCL25 (C-C motif chemokine 25): listed by NicheNet v1; predicted
- CCL27 (C-C motif chemokine 27): listed by NicheNet v1; predicted
- CCL28 (C-C motif chemokine 28): listed by NicheNet v1; predicted
- CCL3L1 (C-C motif chemokine 3-like 1): listed by Baccin 2019 (via LIANA)
- CCL3L3: listed by NicheNet v1; predicted
- CORT (Cortistatin): listed by NicheNet v1; predicted
- CXCL10 (C-X-C motif chemokine 10): listed by NicheNet v1; predicted
- CXCL11 (C-X-C motif chemokine 11): listed by NicheNet v1; predicted
- CXCL13 (C-X-C motif chemokine 13): listed by NicheNet v1; predicted
- CXCL16 (C-X-C motif chemokine 16): listed by NicheNet v1; predicted
- CXCL2 (C-X-C motif chemokine 2): listed by NicheNet v1; predicted
- CXCL3 (C-X-C motif chemokine 3): listed by NicheNet v1; predicted
- CXCL5 (C-X-C motif chemokine 5): listed by NicheNet v1; predicted
- CXCL6 (C-X-C motif chemokine 6): listed by NicheNet v1; predicted
- CXCL9 (C-X-C motif chemokine 9): listed by NicheNet v1; predicted
- Carvedilol: listed by MetaLinksDB; metabolite binding; score 274
- Chlorpromazine: listed by MetaLinksDB; metabolite binding; score 267
- Ciprofloxacin: listed by MetaLinksDB; metabolite binding; score 282
- Clenbuterol: listed by MetaLinksDB; metabolite binding; score 276
- Cyclohexylamine: listed by MetaLinksDB; metabolite binding; score 307
- D-Mannose: listed by MetaLinksDB; metabolite binding; score 322
- Desipramine: listed by MetaLinksDB; metabolite binding; score 280
- Dopamine: listed by MetaLinksDB; metabolite binding; score 925
- GAL (Galanin peptides): listed by NicheNet v1; predicted
- Glycine: listed by MetaLinksDB; metabolite binding; score 283
- HEBP1 (Heme-binding protein 1): listed by NicheNet v1; predicted
- Histamine: listed by MetaLinksDB; metabolite binding; score 935; metabolite activation
- INSL5 (Insulin-like peptide INSL5): listed by NicheNet v1; predicted
- KNG1 (Kininogen-1): listed by NicheNet v1; predicted
- MG(0:0/20:4(5Z,8Z,11Z,14Z)/0:0): listed by MetaLinksDB; metabolite binding; score 910
- NMS (Neuromedin-S): listed by NicheNet v1; predicted
- NMU (Neuromedin-U): listed by NicheNet v1; predicted
- NPB (Neuropeptide B): listed by NicheNet v1; predicted
- NPW (Neuropeptide W): listed by NicheNet v1; predicted
- NPY (Pro-neuropeptide Y): listed by NicheNet v1; predicted
- Norepinephrine: listed by MetaLinksDB; metabolite binding; score 922
- Nortriptyline: listed by MetaLinksDB; metabolite binding; score 286
- Oxymetazoline: listed by MetaLinksDB; metabolite binding; score 270
- PA(16:0/16:0): listed by MetaLinksDB; metabolite binding; score 322
- PDYN (Proenkephalin-B): listed by NicheNet v1; predicted
- PE(16:0/16:0): listed by MetaLinksDB; metabolite binding; score 322
- PENK (Proenkephalin-A): listed by NicheNet v1; predicted
- PF4 (Platelet factor 4): listed by NicheNet v1; predicted
- PMCH (Pro-MCH): listed by NicheNet v1; predicted
- PNOC (Prepronociceptin): listed by NicheNet v1; predicted
- POMC (Pro-opiomelanocortin): listed by NicheNet v1; predicted
- PPBP (Platelet basic protein): listed by NicheNet v1; predicted
- PPY (Pancreatic polypeptide prohormone): listed by NicheNet v1; predicted
- PYY (Peptide YY): listed by NicheNet v1; predicted
- Palmitic acid: listed by MetaLinksDB; metabolite binding; score 467; metabolite activation
- Polyoxyethylene 40 monostearate: listed by MetaLinksDB; metabolite binding; score 287
- Prazosin: listed by MetaLinksDB; metabolite binding; score 366
- Prostaglandin E1: listed by MetaLinksDB; metabolite binding; score 271
- Prostaglandin E2: listed by MetaLinksDB; metabolite binding; score 928
- RLN3 (Relaxin-3): listed by NicheNet v1; predicted
- Retinal: listed by MetaLinksDB; metabolite binding; score 322
- SAA1 (Serum amyloid A-1 protein): listed by NicheNet v1; predicted
- SST (Somatostatin): listed by NicheNet v1; predicted
- Serotonin: listed by MetaLinksDB; metabolite binding; score 928
- Tamsulosin: listed by MetaLinksDB; metabolite binding; score 325
- Thioproperazine: listed by MetaLinksDB; metabolite binding; score 275
- Thymidine: listed by MetaLinksDB; metabolite binding; score 205
- Trazodone: listed by MetaLinksDB; metabolite binding; score 209
- Trehalose: listed by MetaLinksDB; metabolite binding; score 322
- Valsartan: listed by MetaLinksDB; metabolite binding; score 417; metabolite activation
- beta-Ionone: listed by MetaLinksDB; metabolite binding; score 322

Receptor: CCR4
Protein name: C-C chemokine receptor type 4